iIT341: Urea Cycle
Organism: Helicobacter pylori 26695
5 reactions and 7 genes.

- L-Arginine + H2O => Ornithine + Urea in the cytosol. Arginase (EC 3.5.3.1), encoded by HP1399.
- Carbamoyl phosphate + Ornithine => L-Citrulline + H+ + Phosphate in the cytosol. Ornithine carbamoyltransferase (EC 2.1.3.3), no gene assigned.
- L-Aspartate + ATP + L-Citrulline => AMP + N(omega)-(L-Arginino)succinate + H+ + Diphosphate in the cytosol. Argininosuccinate synthase (EC 6.3.4.5), no gene assigned.
- N(omega)-(L-Arginino)succinate <=> L-Arginine + Fumarate in the cytosol. Argininosuccinate lyase (EC 4.3.2.1), no gene assigned.
- H2O + 2 H+ + Urea => CO2 + 2 Ammonium in the cytosol. Urease (EC 3.5.1.5), encoded by HP0069 and HP0068 and HP0067 and HP0073 and ureE [HP0070] and ureB [HP0072].

Genes: HP1399, HP0069, HP0068, HP0067, HP0073, ureE, ureB